BSN-DT (Homo sapiens): relations recorded in Comparative Toxicogenomics Database

BSN-DT is affected by Aflatoxin B2 alpha [PMID 30157460]; S-(1,2-dichlorovinyl)-L-cysteine [PMID 35811015]; cisplatin [PMID 27392435].